Ortholog: geminin
KEGG ortholog K10749
Symbol: GMNN

[Diseases]
  Meier-Gorlin syndrome (H01889)

[Functional classification]
  KEGG Orthology (KO) > Brite Hierarchies > Protein families: genetic information processing > DNA replication proteins
  DNA replication proteins > Eukaryotic type > DNA Replication Termination Factors > Prevention of re-replication factors

[Genes in model organisms]
  Homo sapiens (human): GMNN
  Mus musculus (house mouse): Gmnn
  Drosophila melanogaster (fruit fly): geminin
  Rattus norvegicus (rat): Gmnn
  Danio rerio (zebrafish): gmnn

[References]
  McGarry TJ and Kirschner MW. Geminin, an inhibitor of DNA replication, is degraded during mitosis. Cell 93:1043-53 (1998) PMID:9635433
